Organism: Pseudomonas aeruginosa PAO1
General function: Involved in alanine racemase activity
Specific function: Isomerizes L-alanine to D-alanine which is then oxidized to pyruvate by dadA

## Metabolites
D-Alanine; L-Alanine

## Gene Ontology
Function: alanine racemase activity; amino-acid racemase activity; catalytic activity; isomerase activity; racemase and epimerase activity; racemase and epimerase activity, acting on amino acids and derivatives
Process: alanine metabolic process; cellular amino acid and derivative metabolic process; cellular amino acid metabolic process; cellular metabolic process; metabolic process; pyruvate family amino acid metabolic process

Protein: Alanine racemase, catabolic (dadX, PA5302)